A drug

Properties
* Formula: C296H415N83Na20O151P20S15
* Exact mass: 9106.5863
* Mol weight: 9112.21
* Type: Nucleotide Antisense oligonucleotide

Efficacy
* Antiangioedema, Plasma kallikrein inhibitor

Diseases
* Hereditary angioedema

Targets
* KLKB1 (PKK) (mRNA)

Pathways of the targets
* Complement and coagulation cascades (hsa04610)

Networks
* Coagulation cascade (nt06514)

Name of this drug: Donidalorsen sodium (USAN)
KEGG drug D13154
Also called: Dawnzera (TN)

Classification
* New drug approvals in the USA [br08319.html] > New molecular entities and new therapeutic biological products
* New drug approvals in the USA, Europe and Japan [br08328.html] > Approval dates by FDA, EMA and PMDA

Comment
* Treatment and/or prevention of hereditary angioedema

Cross-references
* CAS: 2304701-45-7
